SynGO synapse annotation of Dpysl2
GO-CAM causal activity model. Organism: Rattus norvegicus.
Rationale: "Double-labeling of sensory neurons with antibodies against CRMP-2 and the synaptic vesicle marker synaptophysin (Ichikawa et al., 1991) revealed extensive colocalization of CRMP-2 in synaptophysin-positive puncta (Fig. 6B), wherein 85±12% (n=468) of synapses were labeled with both proteins (Fig. 6D). To test whether endogenous CRMP-2 was targeted to functionally active synapses and/or release sites, neurons were loaded with the membrane-bound dye FM4-64 by stimulation with 90 mM KCl. Neurons loaded with FM dye were then fixed and labeled with an antibody against CRMP-2 (Fig. 6Ci). Of the functionally active FM-dye-loaded release sites, 78±17% (n=347) were positive for CRMP-2, thus indicating that CRMP-2 is targeted to functional synapses (Fig. 6Ciii,D).". Experimental description: M&M: "C57BL/6 mice (3-6 months old) and Sprague-Dawley rats (100-150 g) were purchased from Harlan Laboratories (Indianapolis, IN)." antibody: polyclonal CRMP-2 (Cell Signaling Technology, MA) monoclonal CRMP-2 (Abcam, Cambridge, MA) Validated siRNAs against the rat or mouse CRMP-2 [5'-ACTCCTTCCTCGTGTACAT-3'] sequence (Nishimura et al., 2003) were from Invitrogen. BLAST confirmed ACTCCTTCCTCGTGTACAT matched GenBank accession NM_001378767 --> Entrez Gene 12934 (Dpysl2)
Gene products: Dpysl2

Annotated activities:
1. activity of Dpysl2 [PMID 19903690]
   occurs in: presynapse (part of dorsal root ganglion) [PMID 19903690]